MNXR184285: deoxyribodipyrimidine endonucleosidase

Reaction: 2 DNA-containing-a-Apyrimidinic-Sites + 4,5-diamino-1,2,4a,4b,7,8,8a,8b-octahydro-1,3,6,8-tetraazabiphenylene-2,7-dione = a dimer of non-adjacent 2'-deoxycytidines in DNA + 2 H2O
Mass and charge balanced.
EC numbers: 3.2.2.17 (deoxyribodipyrimidine endonucleosidase)

The same reaction in each source database:
- ModelSEED rxn41863: 2 H2O + DNA-deoxycytidine-dimer = 2 DNA-containing-a-Apyrimidinic-Sites + 4,5-diamino-1,2,4a,4b,7,8,8a,8b-octahydro-1,3,6,8-tetraazabiphenylene-2,7-dione
